Organism: Homo sapiens

Regulation collected from pathway and interaction resources:
- FOXP3 (Forkhead box protein P3) regulates transcription of [this gene product] [HTRIdb; PMID 20554955]

Intercellular roles and location: intracellular, transmembrane

Target: UQCC3
Identifier: Q6UW78
Protein name: Ubiquinol-cytochrome-c reductase complex assembly factor 3